IKZF3: innate immunity interactions
Curated in InnateDB. Organism: Homo sapiens.

- AES interacts with IKZF3 (physical association). two hybrid, PMID 25416956
- AQP1 interacts with IKZF3 (physical association). two hybrid, PMID 25416956
- IKZF3 interacts with FOXP3 (physical association). coimmunoprecipitation, epithelial cell, embryonic kidney cell line, PMID 20676092; anti tag coimmunoprecipitation, epithelial cell, embryonic kidney cell line, PMID 20676092; affinity chromatography technology, PMID 20676092
- IKZF3 physically interacts with ALOX5 (physical interaction; ALOX5 dna). electrophoretic mobility shift assay, epithelial cell, prostate cancer cell line, PMID 17018618
- IKZF3 physically interacts with HRAS (physical interaction). coimmunoprecipitation, T cell, lymphoid cell line, PMID 10369681; two hybrid, PMID 10369681; pull down, PMID 10369681
- IKZF3 physically interacts with Hras1 (physical interaction). gst pull down, PMID 10369681
- IL2 interacts with IKZF3 (transcriptional regulation; IL2 dna). chromatin immunoprecipitation assay, T cell, peripheral blood mononuclear cell, PMID 20676092
- RHOA interacts with IKZF3 (physical association). two hybrid, PMID 25416956